KCNQ1OT1 (KCNQ1 overlapping transcript 1 (non-protein coding))
Signalling relations curated in SPIKE. Organism: Homo sapiens.

- Downstream: KCNQ1OT1 activates (+) PRC2 by physical interaction, acting on SUZ12 [Cheng 2010, PMID 20210320]